Reaction: (3R)-hydroxytetradecanoyl-CoA + Medium-chain length Polyhydroxyalkanoate growing. = CoA + C14:0-Medium-chain length Polyhydroxyalkanoate.
Not balanced or not checked.
Compounds:
- (3R)-hydroxytetradecanoyl-CoA (MNXM162724; chebi:74277), C35H58N7O18P3S, charge -4, SMILES CCCCCCCCCCC[C@@H](O)CC(=O)SCCNC(=O)CCNC(=O)[C@H](O)C(C)(C)COP(=O)([O-])OP(=O)([O-])OC[C@H]1O[C@@H](N2C=NC3=C2N=CN=C3N)[C@H](O)[C@@H]1OP(=O)([O-])[O-]
- Medium-chain length Polyhydroxyalkanoate growing. (MNXM1841; biggM:mclPHAg)
- CoA (MNXM727276; chebi:57287), C21H32N7O16P3S, charge -4, SMILES CC(C)(COP(=O)([O-])OP(=O)([O-])OC[C@H]1O[C@@H](N2C=NC3=C2N=CN=C3N)[C@H](O)[C@@H]1OP(=O)([O-])[O-])[C@@H](O)C(=O)NCCC(=O)NCCS
- C14:0-Medium-chain length Polyhydroxyalkanoate. (MNXM8356; biggM:C140mclPHA)

The same reaction in each source database:
- BiGG: (R)-3-hydroxytetradecanoyl-coa + Medium-chain length Polyhydroxyalkanoate growing. = Coenzyme A + C14:0-Medium-chain length Polyhydroxyalkanoate.
- BiGG: Coenzyme A + C14:0-Medium-chain length Polyhydroxyalkanoate. = (R)-3-hydroxytetradecanoyl-coa + Medium-chain length Polyhydroxyalkanoate growing.
- ModelSEED: CoA + C14:0-Medium-chain length Polyhydroxyalkanoate. = Medium-chain length Polyhydroxyalkanoate growing. + (R)-3-hydroxytetradecanoyl-coa

Names: Poly-(3-hydroxyalkanoate) depolymerase; PHAPC140; Poly-(3-hydroxyalkanoate) polymerase

Source identifiers: BiGG DPHAPC140, BiGG PHAPC140, ModelSEED rxn12762
MetaNetX MNXR97770
